thiacloprid
Oryctolagus cuniculus, Comparative Toxicogenomics Database, MeSH C417209

Effects on cell and tissue processes:
- thiacloprid results in decreased blastocyst development, in Cleavage Stage, Ovum (PMID 29061322)
- thiacloprid results in increased cell death, in Blastocyst (PMID 29061322)
